curcumin 4'-O-beta-D-gentiotrioside (cpd33227) in ModelSEED biochemistry

formula C39H50O21, charge 0, mass 854.811; SMILES COc1cc(/C=C/C(O)=C/C(=O)/C=C/c2ccc(O[C@@H]3O[C@H](CO[C@@H]4O[C@H](CO[C@@H]5O[C@H](CO)[C@@H](O)[C@H](O)[C@H]5O)[C@@H](O)[C@H](O)[C@H]4O)[C@@H](O)[C@H](O)[C@H]3O)c(OC)c2)ccc1O; InChIKey UXXXEKHHDZDJJQ-OFBQGYNZSA-N

MetaCyc CPD-14835

Formed in:
- UDP-glucose + curcumin 4'-O-beta-D-gentiobioside <=> UDP + H+ + curcumin 4'-O-beta-D-gentiotrioside (rxn43412)
Consumed in:
- UDP-glucose + curcumin 4'-O-beta-D-gentiotrioside <=> UDP + H+ + curcumin 4'-O-beta-D-gentiotetraside (rxn44588)